Candidate Homo sapiens genes, from OCR of the figure and alias matching: KLF2, VEGFA, STAT3, NRP1, SRC, WNT5A, VEGFC, WNT7A, NRARP, HEY1, SMAD2, VEGFD, SMAD6, SMAD1, CTNNB1, BMP10, TGFB1

Caption: A diagram of our reduced network model: The ANG/TIE signaling pathway is shown in gray, Shear Stress in white, Oxygen and Energy in blue, VEGF in yellow, AKT/SRC in light blue, TGF in pink, NOTCH in orange, WNT in purple, RAS/PLCγ in violet, and FGF in green. Ligands are represented as hexagons, other micro-environment variables as octagons, receptors as right arrows, transcription factors as ellipses, and signal transducers as rounded rectangles. Intracellular signaling is represented in black arrows, extracellular signaling is represented with blue arrows. Activatory interactions are shown as regular arrows and inhibitory interactions are shown as blunt arrows. The self activatory feedback circuits required to keep the micro-environment constant during the simulation are shown in red.
Paper: A Network Model to Explore the Effect of the Micro-environment on Endothelial Cell Behavior during Angiogenesis. Nathan Weinstein, et al. Front Physiol. 2017;8:960. PMC5711888, Figure 3
Pathway figure: A Network Model to Explore the Effect of the Micro-environment on Endothelial Cell Behavior during Angiogenesis.
